Pathway figure: Understanding of Hormonal Regulation in Rice Seed Germination
Paper: Understanding of Hormonal Regulation in Rice Seed Germination. Diankai Gong, et al. Life (Basel). 2022 Jul;12(7):1021. PMC9324290, F2

Caption: Key components of GA metabolism and signaling pathway in rice seed germination.
